Organism: Lactobacillus delbrueckii subsp. bulgaricus ATCC BAA-365
Source: RegPrecise 3
Regulator type: RNA regulatory element
Size: 2 genes in 1 operons
Method: comparative genomics reconstruction; positions are relative to the first gene's start codon

Regulated operons:
- glyQ-glyS. Element: TATATTGGTAATGAT... at -214 (score 54.7). Genes: glyQ (LBUL_1167): Glycyl-tRNA synthetase alpha chain (EC 6.1.1.14); glyS (LBUL_1166): Glycyl-tRNA synthetase beta chain (EC 6.1.1.14).

Regulon: T-box(Gly) regulon
Biological process: Amino acid metabolism
Effector: Gly-tRNA
Regulator family: RF00230
Regulog: T-box(Gly) - Lactobacillaceae
